Target: C1QA+C1QB+C1QC
Organism: Homo sapiens
Identifier: complex of P02745_P02746_P02747

Regulation collected from pathway and interaction resources:
- C1QBP (Complement component 1 Q subcomponent-binding protein, mitochondrial) inhibits C1QA+C1QB+C1QC [SIGNOR; PMID 28018340]

Intercellular roles and location: ecm, secreted